EC 2.3.2.B12: ubiquitin transferase U-box E4 (BRENDA)
Reaction: S-ubiquitinyl-[U-box-E4-ubiquitin-carrier protein]-L-cysteine + N6-ubiquitinyl-[acceptor protein]-L-lysine = [U-box-E4-ubiquitin-carrier protein]-L-cysteine + N6-(N6-ubiquitinyl-L-lysyl)-ubiquitinyl-[acceptor protein]-L-lysine
Class: Transferases > Acyltransferases > Aminoacyltransferases
Synonyms: CHIP, CYC4, E4, E4 factor, E4 ligase, E4 ubiquitin ligase, E4 ubiquitin-protein ligase UFD2, MUSE3, PRP19, Ub-conjugating E4 factor, ubiquitin chain elongation enzyme Ufd2, ubiquitin conjugation factor E4, ubiquitin fusion degradation protein 2, Ubr1-dependent E4 enzyme, Ufd2, Ufd2a, Ufd2b, Ufd4, Ufd4-enhancing ubiquitiylation enzyme

Protein in Homo sapiens: UBE4B (O95155) [Chatterjee 2008]; isoform CYC4; isoform Prp19 [Hatakeyama 2003]; UBE4B (O95155) (isoform UBE4B, cf. EC 2.3.2.27) [Woodfield 2016]; UBE4A (Q14139) (isoform Ube4A, cf. EC 2.3.2.27) [Baranes-Bachar 2018]
Substrates and products in Homo sapiens: data suggest that U box proteins constitute a third family of E3 enzymes and that E4 activity may reflect a specialized type of E3 activity. enzyme is able to catalyze ubiquitin chain formation on artificial substrates in the presence of E1 and E2 and in the absence of E3 [Hatakeyama 2003]; [CYC4 U-box-E4-ubiquitin-carrier protein Ubc2B]-S-ubiquitinyl-L-cysteine + [acceptor protein]-N6-ubiquitinyl-L-lysine -> [CYC4 U-box-E4-ubiquitin-carrier protein Ubc2B]-L-cysteine + [acceptor protein]-N6-ubiquitinyl-ubiquitinyl-L-lysine (enzyme mediates polyubiquitination in the presence of E1 and E2 and in the absence of E3, exhibiting different specificities for E2 enzymes. Ubiquination activity of CYC4 is greatest with E2 enzymes Ubc2B or Ubc3, but is also activ with UbcH7) [Hatakeyama 2003]; [CYC4 U-box-E4-ubiquitin-carrier protein Ubc3]-S-ubiquitinyl-L-cysteine + [acceptor protein]-N6-ubiquitinyl-L-lysine -> [CYC4 U-box-E4-ubiquitin-carrier protein Ubc3]-L-cysteine + [acceptor protein]-N6-ubiquitinyl-ubiquitinyl-L-lysine (enzyme mediates polyubiquitination in the presence of E1 and E2 and in the absence of E3, exhibiting different specificities for E2 enzymes. Ubiquination activity of CYC4 is greatest with E2 enzymes Ubc2 or Ubc3, but is also activ with UbcH7) [Hatakeyama 2003]; [CYC4 U-box-E4-ubiquitin-carrier protein UbcH7]-S-ubiquitinyl-L-cysteine + [acceptor protein]-N6-ubiquitinyl-L-lysine -> [CYC4 U-box-E4-ubiquitin-carrier protein UbcH7]-L-cysteine + [acceptor protein]-N6-ubiquitinyl-ubiquitinyl-L-lysine (enzyme mediates polyubiquitination in the presence of E1 and E2 and in the absence of E3, exhibiting different specificities for E2 enzymes. Ubiquination activity of CYC4 is greatest with E2 enzymes Ubc2 or Ubc3, but is also activ with UbcH7) [Hatakeyama 2003]; [PRP19 U-box-E4-ubiquitin-carrier protein Ubc3]-S-ubiquitinyl-L-cysteine + [acceptor protein]-N6-ubiquitinyl-L-lysine -> [PRP19 U-box-E4-ubiquitin-carrier protein Ubc3]-L-cysteine + [acceptor protein]-N6-ubiquitinyl-ubiquitinyl-L-lysine (enzyme mediates polyubiquitination in the presence of E1 and E2 and in the absence of E3, exhibiting different specificities for E2 enzymes. Ubiquination activity of PRP19 is greatest with E2 enzyme Ubc3) [Hatakeyama 2003]
Function in Homo sapiens: physiological function (DELTANp63alpha, dominant negative isoform of the p63 family, physically interacts with U-box-type E4 ubiquitin ligase UFD2a. UFD2a stabilizes DELTANp63alpha, and ubiquitylation of DELTANp63?alpha is attenuated by UFD2a both in the presence and absence of cisplatin. Ectopic expression of UFD2a increases the half-life of DELTA?Np63alpha in association with a significant enhancement of the repressive transcriptional activity of DELTANp63alpha. Downregulation of endogenous UFD2a by RNAi results in degradation of DELTANp63alpha) [Chatterjee 2008]; physiological function (Ube4A is required for complete assembly of specific DNA damage repair factors at double-strand break sites and proper internal organization of double-strand break-associated protein foci. UBE4A's recruitment to sites of DNA damage is dependent on primary E3 ligases in the DNA damage repair and promotes enhancement and sustainment of K48- and K63-linked ubiquitin chains at these sites. This step is required for timely recruitment of the RAP80 and BRCA1 proteins and proper organization of RAP80- and BRCA1-associated protein complexes at double-strand break sites. The pathway is required for optimal end-resection at double-strand breaks, and its abrogation leads to up-regulation of the highly mutagenic alternative end-joining repair at the expense of error-free homologous recombination repair) [Baranes-Bachar 2018]
Localisation in Homo sapiens: cytoplasm [Hatakeyama 2003]
Source tissue in Homo sapiens: brain [Hatakeyama 2003]; heart [Hatakeyama 2003]; kidney [Hatakeyama 2003]; pancreas [Hatakeyama 2003]; placenta [Hatakeyama 2003]; skeletal muscle [Hatakeyama 2003]
Cloning in Homo sapiens: expression in JHU-022 cell and H-1299 cell [Chatterjee 2008]; expression in HeLa cell, Escherichia coli [Hatakeyama 2003]
Application in Homo sapiens: medicine (DELTANp63alpha, dominant negative isoform of the p63 family and essential survival factor in head and neck squamous cell carcinoma, physically interacts with U-box-type E4 ubiquitin ligase UFD2a. UFD2a stabilizes DELTANp63alpha, and ubiquitylation of DELTANp63?alpha is attenuated by UFD2a both in the presence and absence of cisplatin. Ectopic expression of UFD2a increases the half-life of DELTANp63alpha in association with a significant enhancement of the repressive transcriptional activity of DELTANp63alpha. Downregulation of endogenous UFD2a by RNAi results in degradation of DELTANp63alpha) [Chatterjee 2008]; medicine (low UBE4B gene expression is associated with poor outcomes in patients with neuroblastoma and with worse outcomes in all patient subgroups. UBE4B protein expression is associated with neuroblastoma tumor differentiation, and decreased UBE4B protein levels are associated with high-risk features. UBE4B protein levels are also associated with levels of phosphorylated ERK) [Woodfield 2016]
Names used in Homo sapiens: Ufd2a [Chatterjee 2008]; CYC4 [Hatakeyama 2003]; PRP19 [Hatakeyama 2003]; UBE4B [Woodfield 2016]; Ube4A [Baranes-Bachar 2018]

Protein in Mus musculus: Stub1 (Q9WUD1), Ube4b (Q9ES00) (Stub1 (Q9WUD1): isoform CHIP; Ube4b (Q9ES00): isoform UFD2a; isoform UFD2b) [Hatakeyama 2003]
Substrates and products in Mus musculus: data suggest that U box proteins constitute a third family of E3 enzymes and that E4 activity may reflect a specialized type of E3 activity. enzyme is able to catalyze ubiquitin chain formation on artificial substrates in the presence of E1 and E2 and in the absence of E3 [Hatakeyama 2003]; [CHIP U-box-E4-ubiquitin-carrier protein Ubc4]-S-ubiquitinyl-L-cysteine + [acceptor protein]-N6-ubiquitinyl-L-lysine -> [CHIP U-box-E4-ubiquitin-carrier protein Ubc4]-L-cysteine + [acceptor protein]-N6-ubiquitinyl-ubiquitinyl-L-lysine (enzyme mediates polyubiquitination in the presence of E1 and E2 and in the absence of E3, exhibiting different specificities for E2 enzymes. Ubiquination activity of CHIP is greatest with E2 enzymes Ubc4 or UbcH5C) [Hatakeyama 2003]; [CHIP U-box-E4-ubiquitin-carrier protein UbH5C4]-S-ubiquitinyl-L-cysteine + [acceptor protein]-N6-ubiquitinyl-L-lysine -> [CHIP U-box-E4-ubiquitin-carrier protein UbcH5C]-L-cysteine + [acceptor protein]-N6-ubiquitinyl-ubiquitinyl-L-lysine (enzyme mediates polyubiquitination in the presence of E1 and E2 and in the absence of E3, exhibiting different specificities for E2 enzymes. Ubiquination activity of CHIP is greatest with E2 enzymes Ubc4 or UbcH5C) [Hatakeyama 2003]; [UFD2a U-box-E4-ubiquitin-carrier protein Ubc4]-S-ubiquitinyl-L-cysteine + [acceptor protein]-N6-ubiquitinyl-L-lysine -> [U-box-E4-ubiquitin-carrier protein]-L-cysteine + [acceptor protein]-N6-ubiquitinyl-ubiquitinyl-L-lysine (enzyme mediates polyubiquitination in the presence of E1 and E2 and in the absence of E3, exhibiting different specificities for E2 enzymes. Ubiquination activity of UFD2a is greatest with E2 enzymes Ubc4 or UbcH5C) [Hatakeyama 2003]; [UFD2b U-box-E4-ubiquitin-carrier protein Ubc4]-S-ubiquitinyl-L-cysteine + [acceptor protein]-N6-ubiquitinyl-L-lysine -> [UFD2b U-box-E4-ubiquitin-carrier protein Ubc4]-L-cysteine + [acceptor protein]-N6-ubiquitinyl-ubiquitinyl-L-lysine (enzyme mediates polyubiquitination in the presence of E1 and E2 and in the absence of E3, exhibiting different specificities for E2 enzymes. Ubiquination activity of UFD2b is greatest with E2 enzymes Ubc4 or UbcH5C) [Hatakeyama 2003]; [UFD2b U-box-E4-ubiquitin-carrier protein UbH5C]-S-ubiquitinyl-L-cysteine + [acceptor protein]-N6-ubiquitinyl-L-lysine -> [UFD2b U-box-E4-ubiquitin-carrier protein UbcH5C]-L-cysteine + [acceptor protein]-N6-ubiquitinyl-ubiquitinyl-L-lysine (enzyme mediates polyubiquitination in the presence of E1 and E2 and in the absence of E3, exhibiting different specificities for E2 enzymes. Ubiquination activity of UFD2b is greatest with E2 enzymes Ubc4 or UbcH5C) [Hatakeyama 2003]
Localisation in Mus musculus: cytoplasm [Hatakeyama 2003]; nucleus [Hatakeyama 2003]
Source tissue in Mus musculus: brain [Hatakeyama 2003]; heart [Hatakeyama 2003]; kidney [Hatakeyama 2003]; liver [Hatakeyama 2003]; testis [Hatakeyama 2003]
Variants in Mus musculus: deletion of the U-box domain abolishes E3 activity of isoform UFD2a [Hatakeyama 2003]; isoform CHIP mutants lacking the U box domain fail to exhibit polyubiquitination activity [Hatakeyama 2003]; P1140A (mutation of the conserved proline residue, abolishes E3 activity of isoform UFD2a) [Hatakeyama 2003]; P270A (loss of polyubiquitination activity) [Hatakeyama 2003]
Cloning in Mus musculus: expression in HeLa cell, Escherichia coli [Hatakeyama 2003]
Names used in Mus musculus: CHIP [Hatakeyama 2003]; ubiquitin fusion degradation protein 2 [Hatakeyama 2003]; Ufd2a [Hatakeyama 2003]; Ufd2b [Hatakeyama 2003]

Protein in Saccharomyces cerevisiae: S288c, Y8835 [Liu 2010]; UFD2 (P54860) (crystallization: structure of Ufd2 in complex with the ubiquitin-like (UBL) and ubiquitin-associated (UBA) proteins Rad23 and Dsk2 domains, PDB-ID: 3M62 and 3M63, respectively; S288c) [Hänzelmann 2010]; studied in [Metzger 2010]; UFD2 (P54860) [Liu 2017]
Reaction and mechanism in Saccharomyces cerevisiae: S-ubiquitinyl-[U-box-E4-ubiquitin-carrier protein]-L-cysteine + N6-ubiquitinyl-[acceptor protein]-L-lysine = [U-box-E4-ubiquitin-carrier protein]-L-cysteine + N6-(N6-ubiquitinyl-L-lysyl)-ubiquitinyl-[acceptor protein]-L-lysine (E4 used to describe an E3 when it enhances ubiquitin chain elongation and potentialy also forms additional chains) [Metzger 2010]
Natural substrates and products in Saccharomyces cerevisiae: the U-box domain is essentiel for the involvement of Ufd2 in Pex29 degradation. Pex29 is a peroxiisomal membrane protein that regulates the number and size of peroxisomes. Pex29 is regulated by ubiquitin-protein E3 ligase. Further extension of the growing ubiquitin chain requires assistance of Ufd2 due to the spatial positioning of the E3 and its substrate. Ufd2 elongates Pex29 with predominatly Lys48-linked ubiquitin chain in vivo [Liu 2010]
Substrates and products in Saccharomyces cerevisiae: one target of Ufd2 is identified as Pex29, the ubiquitin-protein conjugate ubiquitinylated by the ubiquitin-protein E3 ligase Doa10. Not all Doa10 substrates are regulated by Ufd2, suggesting that E4 involvement is not specific to a particular E3, but might depend on the spatial arrangement of the E3-substrate interaction [Liu 2010]; Ufd4-enhancing ubiquitinylation of N-end rule substrates, Lys48 ubiquitin-chain formation and proteasomal degradation [Metzger 2010]; S-ubiquitinyl-[U-box-E4-ubiquitin-carrier protein]-L-cysteine + N6-ubiquitinyl-[acceptor protein]-L-lysine -> [U-box-E4-ubiquitin-carrier protein]-L-cysteine + N6-[N6-ubiquitinyl-L-lysyl]-ubiquitinyl-[acceptor protein]-L-lysine [Liu 2017]
Function in Saccharomyces cerevisiae: physiological function (E4 is an additional factor working together with ubiquitin-activating enzyme E1, ubiquitin-conjugating enzyme E2, and ubiquitin transferase E3, in some cases specifically required for multiubiquitin chain polymerization, a function attributed to Ufd2, the first protein designated as an E4) [Metzger 2010]; physiological function (Ufd2 catalyses K48-linked multi-monoubiquitination on K29-linked ubiquitin chains assembled by the ubiquitin ligase Ufd4, resulting in branched ubiquitin chains. The reaction depends on the interaction of K29-linked ubiquitin chains with two N-terminal loops of Ufd2. Only following the addition of K48-linked ubiquitin to substrates modified with K29-linked ubiquitin chains, the substrates can be escorted to the proteasome for degradation. This ubiquitin chain linkage switching reaction is essential for ERAD, oleic acid and acid pH resistance in yeast) [Liu 2017]
Crystal structure in Saccharomyces cerevisiae: crystal structure of Ufd2 in complex with the ubiquitin-like (UBL) and ubiquitin-associated (UBA) proteins Rad23 and Dsk2 domains, PDB-ID: 3M62 and 3M63, respectively. The structure of Ufd2 is solved in complex with Rad23-UBL carrying either an N-terminal or a C-terminal His tag, refined at 2.4 A resolution. Ufd2 is composed of an N-terminal variable domain, a core domain, and a C-termional U-box with a fold similar to that of RING. The structure of Ufd2 with Dsk2-UBL is solved by molecular replacement. THe structure exhibits increased flexibility, in particular with a C-terminally tagged UBL domain. The N-terminal, tagged protein structure is refined at 2.4 A resolution. The N-terminal UBL-binding region of yeast Ufd2 is conserved on lower eukaryotes [Hänzelmann 2010]
Names used in Saccharomyces cerevisiae: ubiquitin chain elongation enzyme Ufd2 [Liu 2010]; Ufd2 (founding member of the E4 enzymes, belongs to a family containing a conserved U-box motif) [Liu 2010]; E4 ubiquitin-protein ligase UFD2 [Hänzelmann 2010]; ubiquitin conjugation factor E4 [Hänzelmann 2010]; ubiquitin fusion degradation protein 2 [Hänzelmann 2010]; Ufd2 [Hänzelmann 2010, Liu 2017]; E4 [Metzger 2010]; Ubr1-dependent E4 enzyme [Metzger 2010]; Ufd4 [Metzger 2010]; Ufd4-enhancing ubiquitiylation enzyme [Metzger 2010]

Protein in Arabidopsis thaliana: studied in [Huang 2014]
Substrates and products in Arabidopsis thaliana: MUSE3 functions as an E4 factor and works downstream of the E3 ligase SCFCPR1 to facilitate the polyubiquitination and degradation of Resistance proteins, including SNC1 (Supressor of NPR1, Constitutive 1) and RPS2 (Resistance to Pseudomonas syringae 2) [Huang 2014]
Function in Arabidopsis thaliana: evolution (MUSE3 is a single copy gene encoding a ubiquitin-conjugating E4 factor with a conserved Ub-elongating factor core domain (UFD2p core domain) and a C-terminal U-box domain. Phylogenetic analysis shows that MUSE3 is a highly conserved protein in all sequenced eukaryotes) [Huang 2014]; physiological function (MUSE3 functions as an E4 factor and works downstream of the E3 ligase SCFCPR1 to facilitate the polyubiquitination and degradation of Resistance proteins, including SNC1 (Supressor of NPR1, Constitutive 1) and RPS2 (Resistance to Pseudomonas syringae 2)) [Huang 2014]
Localisation in Arabidopsis thaliana: cytoplasm [Huang 2014]; nucleus [Huang 2014]
Variants in Arabidopsis thaliana: mutations of MUSE3, muse3-1 and muse3-2 show enhanced resistance against the virulent oomycete Hyaloperonospora arabidopsidis Noco2 or the bacterial pathogen Pseudomonas syringae pv maculicola ES4326 [Huang 2014]
Names used in Arabidopsis thaliana: E4 factor [Huang 2014]; E4 ligase [Huang 2014]; E4 ubiquitin ligase [Huang 2014]; MUSE3 (Mutant, snc-1-enhancing 3) [Huang 2014]; Ub-conjugating E4 factor [Huang 2014]

Protein in Saccharomyces cerevisiae ATCC 204508: S288c, Y8835 [Liu 2010]; UFD2 (P54860) (crystallization: structure of Ufd2 in complex with the ubiquitin-like (UBL) and ubiquitin-associated (UBA) proteins Rad23 and Dsk2 domains, PDB-ID: 3M62 and 3M63, respectively; S288c) [Hänzelmann 2010]
Natural substrates and products in Saccharomyces cerevisiae ATCC 204508: the U-box domain is essentiel for the involvement of Ufd2 in Pex29 degradation. Pex29 is a peroxiisomal membrane protein that regulates the number and size of peroxisomes. Pex29 is regulated by ubiquitin-protein E3 ligase. Further extension of the growing ubiquitin chain requires assistance of Ufd2 due to the spatial positioning of the E3 and its substrate. Ufd2 elongates Pex29 with predominatly Lys48-linked ubiquitin chain in vivo [Liu 2010]
Substrates and products in Saccharomyces cerevisiae ATCC 204508: one target of Ufd2 is identified as Pex29, the ubiquitin-protein conjugate ubiquitinylated by the ubiquitin-protein E3 ligase Doa10. Not all Doa10 substrates are regulated by Ufd2, suggesting that E4 involvement is not specific to a particular E3, but might depend on the spatial arrangement of the E3-substrate interaction [Liu 2010]

Protein in Caenorhabditis elegans: ufd-2 (Q09349) (isoform Ufd-2, cf. EC 2.3.2.27) [Ackermann 2016]
Function in Caenorhabditis elegans: physiological function (UFD-2 is a mediator of DNA-damage-induced apoptosis. After initiation of homologous recombination by RAD-51, UFD-2 forms foci that contain substrate-processivity factors including the ubiquitin-selective segregase CDC-48 (p97), the deubiquitination enzyme ATX-3 (Ataxin-3) and the proteasome. In the absence of UFD-2, RAD-51 foci persist, and DNA damage-induced apoptosis is prevented. UFD-2 foci are retained until recombination intermediates are removed by the Holliday-junction-processing enzymes GEN-1, MUS-81 or XPF-1. Formation of UFD-2 foci also requires proapoptotic CEP-1 (p53) signaling) [Ackermann 2016]
Names used in Caenorhabditis elegans: UFD-2 [Ackermann 2016]

References:
[Chatterjee 2008] Chatterjee, A.; Upadhyay, S.; Chang, X.; Nagpal, J.K.; Trink, B.; Sidransky, D. U-box-type ubiquitin E4 ligase, UFD2a attenuates cisplatin mediated degradation of DELTANp63alpha (2008), Cell Cycle, 7, 1231-1237.
[Liu 2010] Liu, C; van Dyk, D.; Xu, P.; Choe, V.; Pan, H.; Peng, J.; Andrews, B.; Rao, H. Ubiquitin chain elongation enzyme Ufd2 regulates a subset of Doa10 substrates (2010), J. Biol. Chem., 285, 10265-10272.
[Hänzelmann 2010] Hänzelmann, P.; Stingele, J.; Hofmann, K.; Schindelin, H.; Raasi, S. The yeast E4 ubiquitin ligase Ufd2 interacts with the ubiquitin-like domains of Rad23 and Dsk2 via a novel and distinct ubiquitin-like binding domain (2010), J. Biol. Chem., 285, 20390-20398.
[Metzger 2010] Metzger, M.B.; Weissman, A.M.; Working on a chain: E3s ganging up for ubiquitylation (2010), Nat. Cell Biol., 12, 1124-1126.
[Huang 2014] Huang, Y.; Minaker, S.; Roth, C.; Huang, S.; Hieter, P.; Lipka, V.; Wiermer, M.; Li, X. An E4 ligase facilitates polyubiquitination of plant immune receptor resistance proteins in Arabidopsis (2014), Plant Cell, 26, 485-496.
[Hatakeyama 2003] Hatakeyama, S.; Nakayama, K.I. U-box proteins as a new family of ubiquitin ligases (2003), Biochem. Biophys. Res. Commun., 302, 635-645.
[Woodfield 2016] Woodfield, S.E.; Guo, R.J.; Liu, Y.; Major, A.M.; Hollingsworth, E.F.; Indiviglio, S.; Whittle, S.B.; Mo, Q.; Bean, A.J.; Ittmann, M.; Lopez-Terrada, D.; Zage, P.E. Neuroblastoma patient outcomes, tumor differentiation, and ERK activation are correlated with expression levels of the ubiquitin ligase UBE4B (2016), Genes Cancer, 7, 13-26 .
[Baranes-Bachar 2018] Baranes-Bachar, K.; Levy-Barda, A.; Oehler, J.; Reid, D.A.; Soria-Bretones, I.; Voss, T.C.; Chung, D.; Park, Y.; Liu, C.; Yoon, J.B.; Li, W.; Dellaire, G.; Misteli, T.; Huertas, P.; Rothenberg, E.; Ramadan, K.; Ziv, Y.; Shiloh, Y. The ubiquitin E3/E4 ligase UBE4A adjusts protein ubiquitylation and accumulation at sites of DNA damage, facilitating double-strand break repair (2018), Mol. Cell, 69, 866-878.e7 .
[Liu 2017] Liu, C.; Liu, W.; Ye, Y.; Li, W. Ufd2p synthesizes branched ubiquitin chains to promote the degradation of substrates modified with atypical chains (2017), Nat. Commun., 8, 14274 .
[Ackermann 2016] Ackermann, L.; Schell, M.; Pokrzywa, W.; Kevei, E.; Gartner, A.; Schumacher, B.; Hoppe, T. E4 ligase-specific ubiquitination hubs coordinate DNA double-strand-break repair and apoptosis (2016), Nat. Struct. Mol. Biol., 23, 995-1002 .